A drug

## Properties
* Formula: C18H26O3
* Exact mass: 290.1882
* Mol weight: 290.40

## Efficacy
* Anti-acne

The drug described above: Inocoterone acetate (USAN)
KEGG drug D04538

## Cross-references
* CAS: 83646-86-0
* PubChem: 47206385
* LigandBox: D04538
* NIKKAJI: J667.954D
